Ligand: Itgam+Itgb2
Organism: Mus musculus

Receptors in cell-cell communication lists:
- Icam1|Icam2|Icam4: listed by Baccin 2020; membrane ligand; curators' verdict: correct; PMID 16988024